MNXR173230: L-Arabinose:NAD+ 1-oxidoreductase

Reaction: NADH (MNXM10) + L-arabinono-1,4-lactone (MNXM1674) + H(+) (MNXM1) = beta-L-arabinofuranose (MNXM730690) + NAD(+) (MNXM8)
Mass and charge balanced.
Compounds:
- NADH (MNXM10; chebi:57945), C21H27N7O14P2, charge -2, SMILES NC(=O)C1=CN([C@@H]2O[C@H](COP(=O)([O-])OP(=O)([O-])OC[C@H]3O[C@@H](N4C=NC5=C4N=CN=C5N)[C@H](O)[C@@H]3O)[C@@H](O)[C@H]2O)C=CC1
- L-arabinono-1,4-lactone (MNXM1674; chebi:17100), C5H8O5, charge 0, SMILES O=C1O[C@@H](CO)[C@H](O)[C@H]1O
- H(+) (MNXM1; mnx:PROTON), H, charge 1, SMILES [H+]
- beta-L-arabinofuranose (MNXM730690; chebi:28272), C5H10O5, charge 0, SMILES OC[C@@H]1O[C@H](O)[C@H](O)[C@H]1O
- NAD(+) (MNXM8; chebi:57540), C21H26N7O14P2, charge -1, SMILES NC(=O)C1=CC=C[N+]([C@@H]2O[C@H](COP(=O)([O-])OP(=O)([O-])OC[C@H]3O[C@@H](N4C=NC5=C4N=CN=C5N)[C@H](O)[C@@H]3O)[C@@H](O)[C@H]2O)=C1
EC numbers: 1.1.1.46 (L-arabinose 1-dehydrogenase)

The same reaction in each source database:
- ModelSEED rxn15236 (L-Arabinose:NAD+ 1-oxidoreductase; R01757): NAD + beta-L-Arabinose = NADH + H+ + L-Arabinono-1,4-lactone
